ankyrin repeat domain-containing protein 23
KEGG ortholog K21438
Symbol: ANKRD23

Pathways
- Cytoskeleton in muscle cells (map04820)

Functional classification
- KEGG Orthology (KO) > Brite Hierarchies > Protein families: genetic information processing > Membrane trafficking
- Membrane trafficking > Others > Actin-binding proteins > Others

Genes in model organisms
- Homo sapiens (human): ANKRD23
- Mus musculus (house mouse): Ankrd23
- Rattus norvegicus (rat): Ankrd23

Cross-references
- GO: 0031432

References
- Ikeda K et al. Molecular identification and characterization of a novel nuclear protein whose expression is up-regulated in insulin-resistant animals. J Biol Chem 278:3514-20 (2003) doi:10.1074/jbc.M204563200
